MNXR166042: bacteriochlorophyllide-a dehydrogenase

Reaction: NADH + H(+) + bacteriochlorophyllide a = 3-deacetyl-3-(1-hydroxyethyl)bacteriochlorophyllide a + NAD(+)
Mass and charge balanced.
Compounds:
- NADH (MNXM10; chebi:57945), C21H27N7O14P2, charge -2, SMILES NC(=O)C1=CN([C@@H]2O[C@H](COP(=O)([O-])OP(=O)([O-])OC[C@H]3O[C@@H](N4C=NC5=C4N=CN=C5N)[C@H](O)[C@@H]3O)[C@@H](O)[C@H]2O)C=CC1
- H(+) (MNXM1; mnx:PROTON), H, charge 1, SMILES [H+]
- bacteriochlorophyllide a (MNXM726542; chebi:90795), C35H34MgN4O6, charge -2, SMILES CC[C@H]1C2=CC3=C(C)C4=C5C(=C6[C@@H](CCC(=O)[O-])[C@H](C)C7=[N+]6[Mg-2]6(N8C(=C7)C(C)=C(C(C)=O)C8=CC(=[N+]26)[C@@H]1C)N35)[C-](C(=O)OC)C4=O
- 3-deacetyl-3-(1-hydroxyethyl)bacteriochlorophyllide a (MNXM740376; chebi:90791), C35H36MgN4O6, charge -2, SMILES CC[C@H]1C2=CC3=C(C)C4=C5C(=C6[C@@H](CCC(=O)[O-])[C@H](C)C7=[N+]6[Mg-2]6(N8C(=C7)C(C)=C(C(C)O)C8=CC(=[N+]26)[C@@H]1C)N35)[C-](C(=O)OC)C4=O
- NAD(+) (MNXM8; chebi:57540), C21H26N7O14P2, charge -1, SMILES NC(=O)C1=CC=C[N+]([C@@H]2O[C@H](COP(=O)([O-])OP(=O)([O-])OC[C@H]3O[C@@H](N4C=NC5=C4N=CN=C5N)[C@H](O)[C@@H]3O)[C@@H](O)[C@H]2O)=C1
EC numbers: 1.1.1.396 (bacteriochlorophyllide-a dehydrogenase)

The same reaction in each source database:
- Rhea 19733: 3-deacetyl-3-(1-hydroxyethyl)bacteriochlorophyllide a + NAD(+) = bacteriochlorophyllide a + NADH + H(+)
